Emerging role of galectin 3 in neuroinflammation and neurodegeneration
Emerging role of galectin 3 in neuroinflammation and neurodegeneration. Brian M. Lozinski, et al. Neural Regen Res. 2024 Sep;19(9):2004-2009. PMC11040290, F1

Galectin-3 (Gal3) and its pleiotropic functions.(A) Gal3 is composed of a carbohydrate-binding domain that binds to β-galactoside sugars, and an N-terminal tail that is a site for phosphorylation and sites of cleavage for metalloproteases. (B) Gal3 can be released into the extracellular space by macrophages and monocytes where it can interact with interferon (IFN)-γ to immune cell infiltration. (C) Pentameric oligomerization of Gal3 crosslinks with cell surface receptors to promote membrane protein reorganizations and receptor lattice formation. (D) Through binding to CD44 and MerTK, Gal3 modulates endocytic activities and phagocytosis. (E) Gal3 mediates inflammatory cytokine production by activating nuclear factor-kB pathway through integrin-linked kinase (ILK) or by activating JAK-STAT signaling via IFN-γ receptor 1 (IFNGR1). (F) Gal3 facilitates cell proliferation through Akt-mTORC1, RAS, Notch-Jag1, or insulin-growth factor 1 (IGF1) signaling. (G) Intracellular Gal3 binding to liposaccharide (LPS) promotes inflammasome and caspase activation, as well as (H) mTORC1 activation via Rag GTPases and Ragulato. Created with BioRender.com. LPS: Lipopolysaccharide; MMP: matrix metalloproteinase; NF-κB: nuclear factor κB.

Possible Homo sapiens genes, matched automatically to the figure's text: CD44, IFNGR1, ILK, MERTK, IGF1
